Curated chemical-gene interactions, Comparative Toxicogenomics Database
Organism: Oryctolagus cuniculus

Interactions in context:
- the compound promotes the reaction [Ryanodine binds to RYR1 protein] (PMID 31127943)

Effects on cell and tissue processes:
- the compound affects regulation of release of sequestered calcium ion into cytosol by sarcoplasmic reticulum, in Sarcoplasmic Reticulum (PMID 31127943)

Compound: Dichlorodiphenyl Dichloroethylene (MeSH D003633)
